Organism: Homo sapiens
Source: DisGeNet, disease

Members (7):
- CAMKMT, IL1A, IL1B, IL6, RRM2B, TNF, VDAC1

Category: Megaconial Myopathies